YTHDF2: pathway-derived functional interactions
Reactome functional interaction network. Organism: Homo sapiens.

YTHDF2 is acted on by [expression control] ELF1, TCF12.